Malonate-Decarboxylases-Thiol-Form (cpd27489) in ModelSEED biochemistry

MetaCyc Malonate-Decarboxylases-Thiol-Form

Consumed in:
- Malonyl-CoA + Malonate-Decarboxylases-Thiol-Form <=> CoA + Malonate-Decarboxylases-Malonyl-Form (rxn25791, EC 2.3.1.-)
- ATP + Acetate + Malonate-Decarboxylases-Thiol-Form <=> PPi + AMP + Malonate-Decarboxylases-Acetyl-Form (rxn25831, EC 6.2.1.35)